Metabolic pathways impacted by PEPCK in the small intestine of mice
Cytosolic phosphoenolpyruvate carboxykinase as a cataplerotic pathway in the small intestine. Austin Potts, et al. Am J Physiol Gastrointest Liver Physiol. 2018 Aug 1;315(2):G249-G258. PMC6139646, F6

Metabolic pathways impacted by PEPCK in the small intestine of mice. αKG, α-ketoglutarate; DHAP, dihydroxyacetone phosphate; FFA, free fatty acid; GA3P, glyceraldehyde 3-phosphate; Lac, lactate; MAG, monoacylglyceride; Mal, malate; OAA, oxaloacetate; PEP, phosphoenolpyruvate; PEPCK, phosphoenolpyruvate carboxykinase; Succ, succinate.

Text mining of the figure suggests these Homo sapiens genes: CIT, MAL, MAG
Text mining of the figure suggests these Mus musculus genes: Cit, Mal, Mag
